Automatic matches of the figure's words to Homo sapiens gene names (unchecked): GIP, GIPR, CTNNB1, LOX

Caption: Scheme summarizing the pathway for GIP-stimulated LOX expression in osteoblasts. 1) GIP binds to its receptor (a GPCR) causing the dissociation of Gsα subunit 2) Gsα stimulates adenylyl cyclase to make cAMP from ATP 3) cAMP binds to the regulatory subunits of PKA (R), causing activation of the catalytic subunits (C). 4) PKA catalytic subunit (C) phosphorylates β-catenin at Ser675, preventing ubiquitination and allowing cytoplasmic accumulation 5) β-catenin translocates to the nucleus, forming a complex with TCF/LEF transcription factors that bind to TCF/LEF inducible cis-elements in the LOX promoter, resulting in increased transcription from the LOX promoter.
Paper: β-Catenin mediates glucose-dependent insulinotropic polypeptide increases in lysyl oxidase expression in osteoblasts. Eileen J. Daley, et al. Bone Rep. 2021 Jun;14:101063. PMC8081922, F5
Pathway figure: Beta-Catenin mediates glucose-dependent insulinotropic polypeptide increases in lysyl oxidase expression in osteoblasts
